1,2-linoleoylphosphatidylcholine
Homo sapiens, Comparative Toxicogenomics Database, MeSH C002448

1,2-linoleoylphosphatidylcholine results in decreased expression of protein:
- ABCA1, ABCG1 (PMID 19717637)

1,2-linoleoylphosphatidylcholine results in increased secretion of protein:
- APOA1 (PMID 19717637)

Interactions in context:
- Glyburide promotes the reaction [1,2-linoleoylphosphatidylcholine results in increased secretion of APOA1 protein] (PMID 19717637)
- N-acetylleucyl-leucyl-norleucine inhibits the reaction [1,2-linoleoylphosphatidylcholine results in increased secretion of APOA1 protein] (PMID 19717637)
- Resveratrol inhibits the reaction [1,2-linoleoylphosphatidylcholine results in increased secretion of APOA1 protein] (PMID 19717637)
- T0901317 inhibits the reaction [1,2-linoleoylphosphatidylcholine results in increased secretion of APOA1 protein] (PMID 19717637)
- 1,2-linoleoylphosphatidylcholine inhibits the reaction [LEP protein results in increased expression of COL1A1 mRNA] (PMID 16996477)
- 1,2-linoleoylphosphatidylcholine inhibits the reaction [Vitamin K 3 results in increased expression of LEP mRNA] (PMID 16996477)
- [1,2-linoleoylphosphatidylcholine co-treated with S-Adenosylmethionine] inhibits the reaction [Vitamin K 3 results in increased phosphorylation of MAPK1 protein] (PMID 16996477)
- [1,2-linoleoylphosphatidylcholine co-treated with S-Adenosylmethionine] inhibits the reaction [Vitamin K 3 results in increased phosphorylation of MAPK3 protein] (PMID 16996477)
